L-cysteine(out) + L-arginine(in) = L-cysteine(in) + L-arginine(out)
Rhea reaction RHEA:71071

Left side:
- L-cysteine [L-cysteine zwitterion] (outside): CHEBI:35235; formula C3H7NO2S, charge 0; SMILES [NH3+][C@@H](CS)C(=O)[O-]
- L-arginine [L-argininium(1+)] (inside): CHEBI:32682; formula C6H15N4O2, charge 1; SMILES NC(=[NH2+])NCCC[C@H]([NH3+])C(=O)[O-]
Right side:
- L-cysteine [L-cysteine zwitterion] (inside): CHEBI:35235; formula C3H7NO2S, charge 0; SMILES [NH3+][C@@H](CS)C(=O)[O-]
- L-arginine [L-argininium(1+)] (outside): CHEBI:32682; formula C6H15N4O2, charge 1; SMILES NC(=[NH2+])NCCC[C@H]([NH3+])C(=O)[O-]
Reaction SMILES (left to right): [NH3+][C@@H](CS)C(=O)[O-].NC(=[NH2+])NCCC[C@H]([NH3+])C(=O)[O-]>>[NH3+][C@@H](CS)C(=O)[O-].NC(=[NH2+])NCCC[C@H]([NH3+])C(=O)[O-]
Status: approved, transport across a membrane, chemically balanced.
Gene Ontology function: GO:0180009 broad specificity neutral L-amino acid:basic L-amino acid antiporter activity

Enzymes curated in Swiss-Prot (4 proteins, 4 organisms):
- Homo sapiens (Human): SLC7A9, b(0,+)-type amino acid transporter 1 (P82251; physiological direction left-to-right; experimental; PMID:8663357)
- Mus musculus (Mouse): Slc7a9, b(0,+)-type amino acid transporter 1 (Q9QXA6; physiological direction left-to-right; by similarity)
- Oryctolagus cuniculus (Rabbit): SLC7A9, b(0,+)-type amino acid transporter 1 (Q9N1R6; physiological direction left-to-right; by similarity)
- Rattus norvegicus (Rat): Slc7a9, b(0,+)-type amino acid transporter 1 (P82252; physiological direction left-to-right; by similarity)

Literature: PMID:8663357
